Candidate Homo sapiens genes, from OCR of the figure and alias matching: ATF2, CREB5, CREB3, CREB3L3, ATF1, CREB1, CREM, CREB3L2, CREB3L1, CREB3L4, CAMK2B, CAMK4, CAMK2A, CAMK2D, CAMK2G, CAMK1, CAMK1D, CAMK1G, GFAP, VEGFD, VEGFB, PGF, VEGFA, VEGFC

Caption: Scheme of mechanisms underlying the retinal protective effects of EOFAZ on DR. High glucose increases p-CaMK II-controlled p-CREB via the PPAR-γ inhibition. CREB activation stimulates GFAP and VEGF accumulation in the retina, thereby causing retinal glia gliosis and angiogenesis, and finally leading to DR. EOFAZ could attenuate the progression of DR by activating PPAR-γ and inhibiting CaMK II and CREB phosphorylation
Paper: Protective effects of essential oil from Fructus Alpiniae zerumbet on retinal Müller gliosis via the PPAR-γ-p-CREB signaling pathway. Hong Yang, et al. Chin Med. 2020;15:4. PMC6954544, Fig. 10
Pathway figure: Scheme of mechanisms underlying the retinal protective effects of EOFAZ on DR
